Reaction: Dolichol phosphate, human uterine homolog + 10 G00146 = Dolichyl phosphate D-mannose + 10 G00145
Not balanced or not checked.
Compounds:
- Dolichol phosphate, human uterine homolog (MNXM1107956; biggM:dolp_U), C25H43O4P, charge -2, SMILES CC(C)=CCC/C(C)=C/CC/C(C)=C/CC/C(C)=C\CCC(C)CCOP(=O)([O-])[O-]
- G00146 (MNXM6329; keggG:G00146)
- Dolichyl phosphate D-mannose (MNXM2667; sabiorkM:6903), C31H55O9P, charge 0, SMILES CC(C)=CCC/C(C)=C/CC/C(C)=C/CC/C(C)=C\CCC(C)CCOP(=O)(O)O[C@@H]1O[C@H](CO)[C@@H](O)[C@H](O)[C@@H]1O
- G00145 (MNXM7380; keggG:G00145)

The same reaction in each source database:
- BiGG: H+ + 0.1 Dolichol phosphate, human uterine homolog + Mannosyl-glucosaminyl-acylphosphatidylinositiol (H2) = 0.1 Dolichyl phosphate D-mannose, human uterine homolog + Glucosaminyl-acylphosphatidylinositol

Names: GlcN-acylPI mannosyltransferase, endoplasmic reticulum

Source identifiers: BiGG GPIMTer_U
MetaNetX MNXR143150
